CCDC136 (coiled-coil domain containing 136)
Signalling relations curated in SPIKE. Organism: Homo sapiens.

- Interacts with: CDC5L (Y2H) [PMID 17043677]; ATXN1 (Y2H) [PMID 16713569]; COIL (Y2H) [PMID 16713569]; GFI1B (Y2H) [PMID 16713569]; DISC1 (Y2H) [PMID 17043677]; UBQLN4 (Y2H) [PMID 16713569]